Organisms with evidence: Mortierella alpina, Physcomitrella patens
Source: MetaCyc

Steps:
1. a [glycerolipid]-linoleate + oxygen + 2 ferrocytochrome b5 + 2 H+ => a [glycerolipid]-γ-linolenate + 2 ferricytochrome b5 + 2 H2O (EC 1.14.19.47)
   enzyme: linoleoyl-lipid 6-desaturase [Borago officinalis], encoded by DES6 (O04353); located in endoplasmic reticulum membrane
   enzyme: linoleoyl-lipid 6-desaturase [Mortierella alpina], encoded by des3 (Q9UVV3)
   enzyme: linoleoyl-lipid 6-desaturase [Physcomitrella patens], encoded by DES6 (PHYPADRAFT_164045)
   enzyme: linoleoyl-lipid 6-desaturase [Ceratodon purpureus], encoded by Acet6 (Q9LEN0), Des6 (Q9LEM9)
2. a [glycerolipid]-γ-linolenate + coenzyme A => γ-linolenoyl-CoA + a glycerolipid (EC 2.3.1.23)
   enzyme: lysophospholipid γ-linolenoyltransferase [Arabidopsis thaliana], encoded by LPLAT1 (At1g12640)
3. malonyl-CoA + γ-linolenoyl-CoA + H+ => 3-oxodihomo γ-linolenoyl-CoA + coenzyme A + CO2 (EC 2.3.1.-)
   enzyme: 3-oxodihomo γ-linolenoyl-CoA synthase [Homo sapiens], encoded by ELOVL7 (A1L3X0); located in endoplasmic reticulum membrane, endoplasmic reticulum
   enzyme: 3-oxo-dihomo γ-linolenoyl-CoA synthase [Homo sapiens], encoded by ELOVL5 (PRO0530); located in membrane
   enzyme: 3-oxo-dihomo γ-linolenoyl-CoA synthase, gene not recorded (protein C18 Δ6-polyunsaturated fatty acyl-CoA elongase)
   enzyme: 3-oxo-dihomo γ-linolenoyl-CoA synthase [Mortierella alpina], encoded by GLELO (A9ZLZ4)
   enzyme: 3-oxo-dihomo γ linolenoyl-[acp] synthase [Physcomitrella patens], encoded by PSE1; located in endoplasmic reticulum
4. 3-oxodihomo γ-linolenoyl-CoA + NAD(P)H + H+ => (3R)-hydroxydihomo γ-linolenoyl-CoA + NAD(P)+ (EC 1.1.1.330)
   enzyme: (3R)-hydroxydihomo γ-linolenoyl-CoA reductase [Homo sapiens], encoded by HSD17B12 (Q53GQ0); located in endoplasmic reticulum membrane, endoplasmic reticulum
5. (3R)-hydroxydihomo γ-linolenoyl-CoA => (2E,8Z,11Z,14Z)-icosatetraenoyl-CoA + H2O (EC 4.2.1.134)
   no enzyme is linked to this step in the database
6. (2E,8Z,11Z,14Z)-icosatetraenoyl-CoA + NADH + H+ => dihomo γ-linolenoyl-CoA + NAD+ (EC 1.3.1.93)
   no enzyme is linked to this step in the database
7. dihomo γ-linolenoyl-CoA + a glycerolipid => a [glycerolipid]-di-homo-γ-linolenate + coenzyme A (EC 2.3.1.23)
   no enzyme is linked to this step in the database
8. a [glycerolipid]-di-homo-γ-linolenate + 2 ferrocytochrome b5 + oxygen + 2 H+ => a [glycerolipid]-arachidonate + 2 ferricytochrome b5 + 2 H2O (EC 1.14.19.30)
   enzyme: di-homo-γ-linolenoyle 5-desaturase, gene not recorded (protein acyl-lipid 5-desaturase)
   enzyme: di-homo-γ-linolenoyl-lipid 5-desaturase [Rebecca salina], encoded by D5Des (A4KDP0)
   enzyme: di-homo-γ-linolenoyle 5-desaturase [Mortierella alpina], encoded by DES1 (O74212)
   enzyme: di-homo-γ-linolenate Δ5 desaturase [Physcomitrella patens], encoded by DES5

Genes (13): DES6, des3, Acet6, Des6, LPLAT1, ELOVL7, ELOVL5, GLELO, PSE1, HSD17B12, D5Des, DES1, DES5

This is the pathway arachidonate biosynthesis I (6-desaturase, lower eukaryotes)

Identifier: PWY-5353
Synonyms: arachidonic acid biosynthesis I (lower eukaryotes)
Pathway class: Arachidonate Biosynthesis
Expected taxonomic range: Fungi; Chlorophyta; Bryophyta
References: PMID 12835316, 9744093, 16728405, 15292371, 12164806

Summary:
General Background

Long-chain polyunsaturated fatty acids (PUFAs) are fatty acid that have 13 or more carbon atoms and contain more than one double bond in their backbone. The PUFAs that have 2 or more cis double bonds separated from each other by a single methylene group generally belong to the essential fatty acids which are all either ω3 or ω6 fatty acids, meaning that there will be a double bond at carbon 3 or 6, respectively, from the end of the molecule.

PUFAs are not commonly found in higher plants, which typically produce saturated and mono-unsaturated long chain fatty acids as common constituents of the plant cuticle. They are produced in many algae, mosses and ferns, where they are found in all major glycerol lipids and represent major constituents of membranes [PMID 16728405].

Arachidonate (arachidonic acid) is a polyunsaturated ω-6 fatty acid with a 20-carbon chain and four cis-double bonds. It is produced de novo at high levels by mosses, by some lower eukaryotes (e.g. Euglena), and by some marine bacteria adapted to low temperatures and high pressures.

About this Pathway

Some fungi, such as the filamentous fungus Mortierella alpina, are capable of producing a large amount of arachidonate de novo [Yamada87b]. Arachidonate production by certain species of moss is also well documented.

The biosynthesis of arachidonate and icosapentaenoate in the moss Physcomitrella patens starts with linoleate (18:2Δ9,12) and α-linolenate(18:3Δ9,12,15), respectively, and involves sequential Δ6 desaturation, elongation, and Δ5 desaturation. The desaturases and elongases involved in long chain polyunsaturated fatty acids biosynthesis require that the substrates are esterified to coenzyme A [PMID 12835316]. Fatty acid elongase complexes comprise of the β-keto-acyl-CoA synthase, ketoacyl-CoA reductase, hydroxyacyl-CoA reductase and the enoyl-CoA reductase enzyme activities [PMID 15292371].

An acyl-lipid 6-desaturase was identified and cloned in Physcomitrella patens [PMID 9744093], as were a Δ6-acyl-CoA elongase [PMID 12164806] and an acyl-lipid 5-desaturase [PMID 16728405]. The Δ5 and Δ6 desaturases are front-loading desatrurases, and introduce the new double bonds between the carboxyl end of the fatty acid and an existing double bond. Unlike mamalian Δ5 and Δ6 desaturases, which act on acyl-coAs, the enzymes from lower plants, fungi, worms and algae prefer to act on fatty acids that are incorporated at the sn-2 position of glycerolipids [PMID 12835316]. The elongase, on the other hand, acts on coenzyme A-linked substrates. Thus, following the Δ6 desaturation the fatty acids have to be transferred from a lipid to CoA for elongation, after which they are transferred back to a lipid for the Δ5 desaturation [PMID 12835316].

See also icosapentaenoate biosynthesis I (lower eukaryotes).
